RHEA:20021: clavaminate synthase

Enzyme classification: EC 1.14.11.21, clavaminate synthase
Equation: deoxyamidinoproclavaminate + 2-oxoglutarate + O2 = amidinoproclavaminate + succinate + CO2
Participants:
- deoxyamidinoproclavaminate [deoxyamidinoproclavaminic acid zwitterion]: CHEBI:57303; formula C9H16N4O3, charge 0; SMILES NC(=[NH2+])NCCC[C@@H](C(=O)[O-])N1CCC1=O
- 2-oxoglutarate [2-oxoglutarate(2−)]: CHEBI:16810; formula C5H4O5, charge -2; SMILES O=C([O-])CCC(=O)C(=O)[O-]
- O2 [dioxygen]: CHEBI:15379; formula O2, charge 0; SMILES O=O
- amidinoproclavaminate [amidinoproclavaminic acid zwitterion]: CHEBI:58647; formula C9H16N4O4, charge 0; SMILES NC(=[NH2+])NCC[C@@H](O)[C@@H](C(=O)[O-])N1CCC1=O
- succinate [succinate(2−)]: CHEBI:30031; formula C4H4O4, charge -2; SMILES O=C([O-])CCC(=O)[O-]
- CO2 [carbon dioxide]: CHEBI:16526; formula CO2, charge 0; SMILES O=C=O
Reaction SMILES (left to right): NC(=[NH2+])NCCC[C@@H](C(=O)[O-])N1CCC1=O.O=C([O-])CCC(=O)C(=O)[O-].O=O>>NC(=[NH2+])NCC[C@@H](O)[C@@H](C(=O)[O-])N1CCC1=O.O=C([O-])CCC(=O)[O-].O=C=O
Status: approved, chemically balanced.
Gene Ontology function: GO:0033758 clavaminate synthase activity
Cross-references: MetaCyc 1.14.11.21-RXN; KEGG R05466

Enzymes curated in Swiss-Prot (2 proteins, 1 organisms):
- Streptomyces clavuligerus: cs1, Clavaminate synthase 1 (Q05581); cs2, Clavaminate synthase 2 (Q05582)

Literature: PMID:12062399, PMID:12413541, PMID:10655615, PMID:1998687, PMID:11472170
